A KEGG ortholog group

## Pathways
  Cadherin signaling (map04519)

## Functional classification
  KEGG Orthology (KO) > Brite Hierarchies > Protein families: signaling and cellular processes > Cell adhesion molecules
  Cell adhesion molecules > Cadherins > Protocadherins

The ortholog described above: protocadherin gamma subfamily B
KEGG ortholog K16496
Symbol: PCDHGB

## Genes in model organisms
  Homo sapiens (human): PCDHGB7, PCDHGB6, PCDHGB5, PCDHGB3, PCDHGB2, PCDHGB1, PCDHGB4
  Mus musculus (house mouse): Pcdhgb1, Pcdhgb2, Pcdhgb4, Pcdhgb5, Pcdhgb6, Pcdhgb7, Pcdhgb8
  Rattus norvegicus (rat): Pcdhgb7, Pcdhgb8

## References
  Wu Q and Maniatis T. A striking organization of a large family of human neural cadherin-like cell adhesion genes. Cell 97:779-90 (1999) PMID:10380929
  Yagi T and Takeichi M. Cadherin superfamily genes: functions, genomic organization, and neurologic diversity. Genes Dev 14:1169-80 (2000) PMID:10817752
